OptFlux repository model Arabidopsis_core_model: Calvin-Benson cycle
Organism: Arabidopsis thaliana
5 reactions and 19 genes.

reaction | equation | compartment | EC | gene rule | PMID
SBP aldolase | Dihydroxyacetone phosphate + Erythrose 4-phosphate → Sedoheptulose 1,7-bisphosphate | chloroplast | 4.1.2.13 | 4*(PDE345 or FBA5 or FBA8 or FBA2 or FBA4 or FBA1) | -
SBPase_h | H2O, water + Sedoheptulose 1,7-bisphosphate → Orthophosphate + Sedoheptulose 7-phosphate | chloroplast | 3.1.3.37 | 2*(SBPASE) | -
Ru5P kinase | ATP + Ribulose 5-phosphate → H+, proton + ADP + Ribulose 1,5-bisphosphate | chloroplast | 2.7.1.19 | 2*(PRK) | -
GAP dehydrogenase | H+, proton + NADPH + 3-Phospho-D-glyceroyl phosphate → NADP+ + Orthophosphate + Glyceraldehyde 3-phosphate | chloroplast | 1.2.1.13 | 4*(GAPA or GAPA-2) or (2*(GAPA or GAPA-2) and 2*(GAPB)) | 20516587
RuBisCO | H2O, water + Ribulose 1,5-bisphosphate + CO2, carbon dioxide → 2 H+, proton + 2 3-Phosphoglycerate | chloroplast | 4.1.1.39 | 8*(rbcL) and 8*(RBCS1B or RBCS2B or RBCS1A or RBCS3B) | -